Reaction: H2O + NADP+ + 3-Methoxy-4-hydroxyphenylglycolaldehyde <-> H+ + NADPH + 3-Methoxy-4-hydroxymandelate (SABIO-RK)
Pathways: Metabolic pathways; Tyrosine metabolism
KEGG Reaction: R04892